UTP9 (SGD:S000001239)
Organism: Saccharomyces cerevisiae S288C
Type: Gene Ontology causal activity model

Annotated activities:
- UTP9 has U3 snoRNA binding [direct assay: PMID 12068309]
- UTP9 acts in positive regulation of transcription by RNA polymerase I [mutant phenotype: PMID 15489292]
- UTP9 acts in maturation of SSU-rRNA from tricistronic rRNA transcript (SSU-rRNA, 5.8S rRNA, LSU-rRNA) [mutant phenotype: PMID 12068309]
Other statements:
- UTP9 (located in nucleolus) [high throughput direct assay: PMID 11914276]
- UTP9 (located in nucleus) [high throughput direct assay: PMID 11914276]
- UTP9 (located in rDNA heterochromatin) [direct assay: PMID 15489292]
- UTP9 (part of 90S preribosome) [high throughput direct assay: PMID 12150911]
- UTP9 (part of small-subunit processome) [direct assay: PMID 12068309]
- UTP9 (part of t-UTP complex) [direct assay: PMID 17515605]